A KEGG reference pathway (all organisms)

Orthologs on the map
adenosine deaminase (add, ADA, K01488) [EC 3.5.4.4]: human ADA; E. coli add
tumor necrosis factor receptor superfamily member 5 (TNFRSF5, CD40, K03160): human CD40
tumor necrosis factor ligand superfamily member 5 (TNFSF5, CD40L, K03161): human CD40LG
uracil-DNA glycosylase (UNG, UDG, K03648) [EC 3.2.2.27]: human UNG; budding yeast UNG1; E. coli ung
interleukin 2 receptor gamma (IL2RG, CD132, K05070): human IL2RG
interleukin 7 receptor (IL7R, CD127, K05072): human IL7R
tumor necrosis factor receptor superfamily member 13B (TNFRSF13B, TACI, K05150): human TNFRSF13B
tumor necrosis factor receptor superfamily member 13C (TNFRSF13C, BAFFR, K05151): human TNFRSF13C
ATP-binding cassette, subfamily B (MDR/TAP), member 2 (ABCB2, TAP1, K05653) [EC 7.4.2.14]: human TAP1
ATP-binding cassette, subfamily B (MDR/TAP), member 3 (ABCB3, TAP2, K05654) [EC 7.4.2.14]: human TAP2
lymphocyte cell-specific protein tyrosine kinase (LCK, K05856) [EC 2.7.10.2]: human LCK
T-cell surface glycoprotein CD3 delta chain (CD3D, K06450): human CD3D
T-cell surface glycoprotein CD3 epsilon chain (CD3E, K06451): human CD3E
T-cell surface glycoprotein CD4 (CD4, K06454): human CD4
T-cell surface glycoprotein CD8 alpha chain (CD8A, K06458): human CD8A
T-cell surface glycoprotein CD8 beta chain (CD8B, K06459): human CD8B, CD8B2
B-lymphocyte antigen CD19 (CD19, K06465): human CD19
receptor-type tyrosine-protein phosphatase C (PTPRC, CD45, K06478) [EC 3.1.3.48]: human PTPRC
CD79A antigen (CD79A, IGA, K06506): human CD79A
immunoglobulin lambda-like polypeptide 1 (IGLL1, IGLL, K06554): human IGLL1
inducible T-cell co-stimulator (ICOS, AILIM, K06713): human ICOS
immunoglobulin heavy chain (IGH, K06856): human IGH
inhibitor of nuclear factor kappa-B kinase subunit gamma (IKBKG, IKKG, K07210): human IKBKG
tyrosine-protein kinase ZAP-70 (ZAP70, K07360) [EC 2.7.10.2]: human ZAP70
Bruton agammaglobulinemia tyrosine kinase (BTK, K07370) [EC 2.7.10.2]: human BTK
B-cell linker protein (BLNK, K07371): human BLNK
MHC class II transactivator (CIITA, K08060) [EC 2.7.11.1]: human CIITA
regulatory factor X 5 (RFX5, K08061): human RFX5
regulatory factor X-associated ankyrin-containing protein (RFXANK, K08062): human RFXANK
regulatory factor X-associated protein (RFXAP, K08063): human RFXAP
autoimmune regulator (AIRE, K10603): human AIRE
V(D)J recombination-activating protein 1 (RAG1, K10628) [EC 2.3.2.27]: human RAG1
DNA cross-link repair 1C protein (DCLRE1C, ARTEMIS, K10887) [EC 3.1.-.-]: human DCLRE1C
recombination-activating protein 2 (RAG2, K10988): human RAG2
activation-induced cytidine deaminase (AICDA, AID, K10989) [EC 3.5.4.38]: human AICDA
Janus kinase 3 (JAK3, K11218) [EC 2.7.10.2]: human JAK3
calcium release-activated calcium channel protein 1 (ORAI1, K16056): human ORAI1

This pathway is Primary immunodeficiency.
KEGG reference pathway map05340
Class: Human Diseases > Immune disease

Primary immunodeficiencies (PIs) are a heterogeneous group of disorders, which affect cellular and humoral immunity or non-specific host defense mechanisms mediated by complement proteins, and cells such as phagocytes and natural killer (NK) cells. These disorders of the immune system cause increased susceptibility to infection, autoimmune disease, and malignancy. Most of PIs are due to genetic defects that affect cell maturation or function at different levels during hematopoiesis. Disruption of the cellular immunity is observed in patients with defects in T cells or both T and B cells. These cellular immunodeficiencies comprise 20% of all PIs. Disorders of humoral immunity affect B-cell differentiation and antibody production. They account for 70% of all PIs.

Diseases
Primary immunodeficiency disease (H01725)

Related pathways
Hematopoietic cell lineage (map04640)
T cell receptor signaling pathway (map04660)
B cell receptor signaling pathway (map04662)

References
Cunningham-Rundles C and Ponda PP. Molecular defects in T- and B-cell primary immunodeficiency diseases. Nat Rev Immunol 5:880-92 (2005) doi:10.1038/nri1713
Ballow M. Primary immunodeficiency disorders: antibody deficiency. J Allergy Clin Immunol 109:581-91 (2002) doi:10.1067/mai.2002.122466
Marodi L and Notarangelo LD. Immunological and genetic bases of new primary immunodeficiencies. Nat Rev Immunol 7:851-61 (2007) doi:10.1038/nri2195
Geha RS et al. Primary immunodeficiency diseases: an update from the International Union of Immunological Societies Primary Immunodeficiency Diseases Classification Committee. J Allergy Clin Immunol 120:776-94 (2007) doi:10.1016/j.jaci.2007.08.053
Fischer A. Human primary immunodeficiency diseases. Immunity 27:835-45 (2007) doi:10.1016/j.immuni.2007.11.012
Fischer A. Human primary immunodeficiency diseases: a perspective. Nat Immunol 5:23-30 (2004) doi:10.1038/ni1023
Buckley RH. Primary immunodeficiency diseases due to defects in lymphocytes. N Engl J Med 343:1313-24 (2000) doi:10.1056/NEJM200011023431806
Fischer A et al. Severe combined immunodeficiency. A model disease for molecular immunology and therapy. Immunol Rev 203:98-109 (2005) doi:10.1111/j.0105-2896.2005.00223.x
de Villartay JP et al. The mechanisms of immune diversification and their disorders. Nat Rev Immunol 3:962-72 (2003) doi:10.1038/nri1247
PubMed ids linked to this entry: 11058677, 11941303, 14647478, 14699405, 15661024, 16261175, 17952897, 17960151, 18093537
